# conserved hypothetical protein (PA3468); also called ybdG

Organism: Pseudomonas aeruginosa PAO1
Location: Cytoplasmic Membrane
General function: transmembrane transport